# KDM3A (lysine demethylase 3A)

Organism: Homo sapiens
Source: PhosphoSitePlus regulatory sites

Modified sites with a known effect (6):
- S264 phosphorylation: IGAVKRKsSENNGTL | function: molecular association, regulation | process: chromatin organization, altered; transcription, induced | protein binding: STAT1 (induced) | PMID 25535969
- S265 phosphorylation: GAVKRKSsENNGTLV | function: molecular association, regulation | process: cell cycle regulation; RNA splicing, induced; transcription, induced | protein binding: ARID1A (induced); PPAR-gamma (induced); PRDM16 (induced) | PMID 25948511; 29674659; 34321328
- K421 acetylation: PKECLPTkASSKAEL | function: protein stabilization; intracellular localization | process: carcinogenesis, induced; cell growth, induced | protein binding: CHIP (disrupted); BRD4 (induced) | note: K421 acetylation promotes JMJD1A recruitment to AR via BRD4 and prostate cancer cell growth | PMID 32522824
- K918 ubiquitylation: FASLVQNkTTSDLSK | function: intracellular localization | process: DNA repair, induced; cell growth, induced; transcription, induced | note: recruitment of p300 to c-Myc for the expression of DDR genes, resistance of prostate cancer cells to genotoxic stress | PMID 32238799
- Y1101 phosphorylation: PDLGPKMyNAYGLIT | function: methylation; enzymatic activity, induced | process: carcinogenesis, induced; cell motility, induced; cell growth, induced; transcription, induced | note: induces H3 demethylation | PMID 30377265
- Y1114 phosphorylation: ITPEDRKyGTTNLHL | function: enzymatic activity, inhibited | process: transcription, induced | PMID 25148682

Protein type: DEMETHYLASE; Demethylase; EC 1.14.11.-; Nuclear receptor co-regulator; Oxidoreductase
UniProt: Q9Y4C1
